Gk2, glycerol kinase 2 (Rattus norvegicus)
==========================================

Lipid-related gene in the LIPID MAPS Proteome Database (LMP013040). Gene ID 289481. UniProt Q68FP7.

Synonyms: Gk-rs2;
Alternate names: glycerol kinase 2; glucokinase activity, related sequence 2;
Map Location: 14p22
Similarity: Belongs to the FGGY kinase family
KEGG pathways: Glycerolipid metabolism; Metabolic pathways; PPAR signaling pathway
GO function: glycerol kinase activity (IEA)
GO process: carbohydrate metabolic process (IEA); glycerol-3-phosphate metabolic process (IEA)
GO component: extracellular vesicular exosome (IEA); mitochondrion (IEA)
Domains: Carbohydrate kinase, FGGY, C-terminal; Carbohydrate kinase, FGGY, N-terminal; Carbohydrate kinase, FGGY, conserved site; Glycerol kinase